MNXR96742: Citrate transport in via Ni complex

Reaction: PMF (MNXM01) [side 1] + citrate (MNXM1107752) [side 1] + Ni(2+) (MNXM731950) [side 1] = PMF (MNXM01) [side 2] + citrate (MNXM1107752) [side 2] + Ni(2+) (MNXM731950) [side 2]
Mass and charge balanced. Transport between compartments.
Compounds:
- PMF (MNXM01; mnx:PMF), H, charge 1, SMILES [H+]
- citrate (MNXM1107752; chebi:16947), C6H5O7, charge -3, SMILES O=C([O-])CC(O)(CC(=O)[O-])C(=O)[O-]
- Ni(2+) (MNXM731950; chebi:49786), Ni, charge 2, SMILES [Ni+2]

The same reaction in each source database:
- BiGG CITt12 (Citrate transport in via Ni complex): Citrate [cytosol] + H+ [cytosol] + Nickel [cytosol] = Citrate [extracellular] + H+ [extracellular] + Nickel [extracellular]
- ModelSEED rxn05521 (citrate transport in via Ni complex; CITt12): H+ [outside] + Citrate [outside] + Ni2+ [outside] = H+ [inside] + Citrate [inside] + Ni2+ [inside]
